Heme O biosynthesis in Exiguobacterium artemiae (strain DSM 17290 / CCUG 55495 / CIP 109462 / JCM 13490 / 255-15) (Exiguobacterium sibiricum)

Class: Porphyrin-containing compound metabolism

Sub-pathway: heme O from protoheme
Step 1 of 1: Protoheme IX farnesyltransferase, gene ctaB (Exig_1989), UniProt B1YIW5, EC 2.5.1.141
  heme b + (2E,6E)-farnesyl diphosphate + H2O = Fe(II)-heme o + diphosphate [RHEA:28070]
  Location: Cell membrane; Multi-pass membrane protein
  Function: Converts heme B (protoheme IX) to heme O by substitution of the vinyl group on carbon 2 of heme B porphyrin ring with a hydroxyethyl farnesyl side group.
  Evidence for the pathway: by sequence model
